Subunit: SELPLG
Organism: Homo sapiens

Complexes listed under this subunit:
- SELP x2, SELPLG x2 [PDB; PDB:1g1s]